Enzyme: AdoMet-dependent heme synthase
EC 1.3.98.6
Class: Oxidoreductases > Acting on the CH-CH group of donors > With other, known, physiological acceptors
Systematic name: Fe-coproporphyrin III:S-adenosyl-L-methionine oxidoreductase (decarboxylating)
Also called: ahbD (gene name); SAM-dependent heme synthase

Reaction
* Fe-coproporphyrin III + 2 S-adenosyl-L-methionine = protoheme + 2 CO2 + 2 5'-deoxyadenosine + 2 L-methionine

Reactions in KEGG
* Fe-coproporphyrin III + 2 S-Adenosyl-L-methionine <=> Heme + 2 CO2 + 2 5'-Deoxyadenosine + 2 L-Methionine (R12002)

Substrates
* Fe-coproporphyrin III; S-adenosyl-L-methionine

Products
* protoheme; CO2; 5'-deoxyadenosine; L-methionine

Pathways
* Porphyrin metabolism (map00860)
* Metabolic pathways (map01100)
* Biosynthesis of secondary metabolites (map01110)

Comment
* This radical AdoMet enzyme participates in a heme biosynthesis pathway found in archaea and sulfur-reducing bacteria. cf. EC 1.3.98.5, hydrogen peroxide-dependent heme synthase.

Orthologs
* AdoMet-dependent heme synthase (ahbD, K22227)

History
* EC 1.3.98.6 created 2019

References
* Bali S et al. Molecular hijacking of siroheme for the synthesis of heme and d1 heme. Proc Natl Acad Sci U S A 108:18260-5 (2011) PMID:21969545
* Kuhner M et al. The alternative route to heme in the methanogenic archaeon Methanosarcina barkeri. Archaea 2014:327637 (2014) PMID:24669201
